Pathway: 3',5'-cyclic di-GMP biosynthesis
Organism: Shigella dysenteriae serotype 1 (strain Sd197)

Class: Purine metabolism

Member: Probable diguanylate cyclase DgcQ, gene dgcQ (SDY_1050), UniProt Q32HJ0, EC 2.7.7.65
  2 GTP = 3',3'-c-di-GMP + 2 diphosphate [RHEA:24898]
  Cofactors: Mg(2+)
  Location: Cell inner membrane; Multi-pass membrane protein
  Function: Catalyzes the synthesis of cyclic-di-GMP (c-di-GMP) via the condensation of 2 GTP molecules (By similarity). Cyclic-di-GMP is a second messenger which controls cell surface-associated traits in bacteria. Involved in the regulation of cellulose production (By similarity).
  Evidence for the pathway: by similarity
